Curated chemical-gene interactions, Comparative Toxicogenomics Database (part 6 of 14)
Organism: Mus musculus

- [Tetrachlorodibenzodioxin co-treated with the compound] results in increased expression of FABP5 mRNA (PMID 17942748)
- [Tetrachlorodibenzodioxin co-treated with the compound] results in increased expression of FADD mRNA (PMID 17942748)
- [Tetrachlorodibenzodioxin co-treated with the compound] results in increased expression of FADS1 mRNA (PMID 17942748)
- [Tetrachlorodibenzodioxin co-treated with the compound] results in increased expression of FADS3 mRNA (PMID 17942748)
- [Tetrachlorodibenzodioxin co-treated with the compound] results in increased expression of FAF1 mRNA (PMID 17942748)
- [Tetrachlorodibenzodioxin co-treated with the compound] results in increased expression of FAH mRNA (PMID 17942748)
- [Ibuprofen co-treated with hydroxyibuprofen co-treated with Diclofenac co-treated with the compound] results in decreased expression of FAM209 mRNA (PMID 37844793)
- [Tetrachlorodibenzodioxin co-treated with the compound] results in increased expression of FAM3B mRNA (PMID 17942748)
- [Tetrachlorodibenzodioxin co-treated with the compound] results in increased expression of FAM3D mRNA (PMID 17942748)
- [Tetrachlorodibenzodioxin co-treated with the compound] results in increased expression of FANCA mRNA (PMID 17942748)
- [Tetrachlorodibenzodioxin co-treated with the compound] results in decreased expression of FANCC mRNA (PMID 17942748)
- [Tetrachlorodibenzodioxin co-treated with the compound] results in increased expression of FANK1 mRNA (PMID 17942748)
- [Tetrachlorodibenzodioxin co-treated with the compound] results in increased expression of FAP mRNA (PMID 17942748)
- [Tetrachlorodibenzodioxin co-treated with the compound] results in increased expression of FAR1 mRNA (PMID 17942748)
- [Tetrachlorodibenzodioxin co-treated with the compound] results in increased expression of FARS2 mRNA (PMID 17942748)
- [Tetrachlorodibenzodioxin co-treated with the compound] results in increased expression of FARSA mRNA (PMID 17942748)
- [Tetrachlorodibenzodioxin co-treated with the compound] results in increased expression of FARSB mRNA (PMID 17942748)
- [Tetrachlorodibenzodioxin co-treated with the compound] results in decreased expression of FASN mRNA (PMID 17942748)
- [Ibuprofen co-treated with hydroxyibuprofen co-treated with Diclofenac co-treated with the compound] results in decreased expression of FASTK mRNA (PMID 37844793)
- [Tetrachlorodibenzodioxin co-treated with the compound] results in increased expression of FASTK mRNA (PMID 17942748)
- [Ibuprofen co-treated with hydroxyibuprofen co-treated with Diclofenac co-treated with the compound] results in decreased expression of FASTKD2 mRNA (PMID 37844793)
- [Tetrachlorodibenzodioxin co-treated with the compound] results in increased expression of FAU mRNA (PMID 17942748)
- [Tetrachlorodibenzodioxin co-treated with the compound] results in increased expression of FBH1 mRNA (PMID 17942748)
- [Tetrachlorodibenzodioxin co-treated with the compound] results in increased expression of FBLN2 mRNA (PMID 17942748)
- [Tetrachlorodibenzodioxin co-treated with the compound] results in increased expression of FBN1 mRNA (PMID 17942748)
- [Tetrachlorodibenzodioxin co-treated with the compound] results in increased expression of FBXL15 mRNA (PMID 17942748)
- [Tetrachlorodibenzodioxin co-treated with the compound] results in increased expression of FBXL19 mRNA (PMID 17942748)
- [Tetrachlorodibenzodioxin co-treated with the compound] results in increased expression of FBXL8 mRNA (PMID 17942748)
- [Tetrachlorodibenzodioxin co-treated with the compound] results in increased expression of FBXO34 mRNA (PMID 17942748)
- [Tetrachlorodibenzodioxin co-treated with the compound] results in increased expression of FBXO44 mRNA (PMID 17942748)
- [Tetrachlorodibenzodioxin co-treated with the compound] results in increased expression of FBXO6 mRNA (PMID 17942748)
- [Tetrachlorodibenzodioxin co-treated with the compound] results in increased expression of FBXO9 mRNA (PMID 17942748)
- [Tetrachlorodibenzodioxin co-treated with the compound] results in increased expression of FBXW11 mRNA (PMID 17942748)
- [Tetrachlorodibenzodioxin co-treated with the compound] results in increased expression of FBXW2 mRNA (PMID 17942748)
- [Tetrachlorodibenzodioxin co-treated with the compound] results in increased expression of FBXW4 mRNA (PMID 17942748)
- [Tetrachlorodibenzodioxin co-treated with the compound] results in increased expression of FBXW5 mRNA (PMID 17942748)
- [Tetrachlorodibenzodioxin co-treated with the compound] results in increased expression of FBXW7 mRNA (PMID 17942748)
- [Tetrachlorodibenzodioxin co-treated with the compound] results in increased expression of FCER1G mRNA (PMID 17942748)
- [Tetrachlorodibenzodioxin co-treated with the compound] results in increased expression of FCGRT mRNA (PMID 17942748)
- [Tetrachlorodibenzodioxin co-treated with the compound] results in increased expression of FCNA mRNA (PMID 17942748)
- [Tetrachlorodibenzodioxin co-treated with the compound] results in increased expression of FDXR mRNA (PMID 17942748)
- [Tetrachlorodibenzodioxin co-treated with the compound] results in increased expression of FECH mRNA (PMID 17942748)
- [Tetrachlorodibenzodioxin co-treated with the compound] results in increased expression of FEN1 mRNA (PMID 17942748)
- [Tetrachlorodibenzodioxin co-treated with the compound] results in increased expression of FER mRNA (PMID 17942748)
- [Tetrachlorodibenzodioxin co-treated with the compound] results in increased expression of FETUB mRNA (PMID 17942748)
- [Tetrachlorodibenzodioxin co-treated with the compound] results in increased expression of FGB mRNA (PMID 17942748)
- [Tetrachlorodibenzodioxin co-treated with the compound] results in increased expression of FGD1 mRNA (PMID 17942748)
- [Tetrachlorodibenzodioxin co-treated with the compound] results in increased expression of FGD4 mRNA (PMID 17942748)
- alisol B 23-acetate promotes the reaction [the compound results in increased expression of FGF15 mRNA] (PMID 26040663)
- [the compound co-treated with Metformin] results in decreased expression of FGF15 mRNA (PMID 34058177)
- [Tetrachlorodibenzodioxin co-treated with the compound] results in increased expression of FGF6 mRNA (PMID 17942748)
- [Tetrachlorodibenzodioxin co-treated with the compound] results in increased expression of FGFR1OP2 mRNA (PMID 17942748)
- [Tetrachlorodibenzodioxin co-treated with the compound] results in increased expression of FGFRL1 mRNA (PMID 17942748)
- [Tetrachlorodibenzodioxin co-treated with the compound] results in increased expression of FGL1 mRNA (PMID 17942748)
- [Tetrachlorodibenzodioxin co-treated with the compound] results in increased expression of FGR mRNA (PMID 17942748)
- [Tetrachlorodibenzodioxin co-treated with the compound] results in increased expression of FH1 mRNA (PMID 17942748)
- [Tetrachlorodibenzodioxin co-treated with the compound] results in increased expression of FHL2 mRNA (PMID 17942748)
- [Tetrachlorodibenzodioxin co-treated with the compound] results in increased expression of FIS1 mRNA (PMID 17942748)
- [Tetrachlorodibenzodioxin co-treated with the compound] results in increased expression of FJX1 mRNA (PMID 17942748)
- [Tetrachlorodibenzodioxin co-treated with the compound] results in increased expression of FKBP10 mRNA (PMID 17942748)
- [Tetrachlorodibenzodioxin co-treated with the compound] results in increased expression of FKBP3 mRNA (PMID 17942748)
- [Tetrachlorodibenzodioxin co-treated with the compound] results in increased expression of FKBP4 mRNA (PMID 17942748)
- [Tetrachlorodibenzodioxin co-treated with the compound] results in increased expression of FKBP6 mRNA (PMID 17942748)
- [Tetrachlorodibenzodioxin co-treated with the compound] results in increased expression of FKBP7 mRNA (PMID 17942748)
- [Tetrachlorodibenzodioxin co-treated with the compound] results in increased expression of FKBP9 mRNA (PMID 17942748)
- [Tetrachlorodibenzodioxin co-treated with the compound] results in increased expression of FKRP mRNA (PMID 17942748)
- [Tetrachlorodibenzodioxin co-treated with the compound] results in increased expression of FLNA mRNA (PMID 17942748)
- [Tetrachlorodibenzodioxin co-treated with the compound] results in decreased expression of FLOT1 mRNA (PMID 17942748)
- [Tetrachlorodibenzodioxin co-treated with the compound] results in increased expression of FLT1 mRNA (PMID 17942748)
- [Tetrachlorodibenzodioxin co-treated with the compound] results in decreased expression of FMN1 mRNA (PMID 17942748)
- [Tetrachlorodibenzodioxin co-treated with the compound] results in increased expression of FMN2 mRNA (PMID 17942748)
- [Tetrachlorodibenzodioxin co-treated with the compound] results in increased expression of FMO5 mRNA (PMID 17942748)
- [Tetrachlorodibenzodioxin co-treated with the compound] results in increased expression of FN1 mRNA (PMID 17942748)
- [Tetrachlorodibenzodioxin co-treated with the compound] results in increased expression of FNBP1 mRNA (PMID 17942748)
- [Tetrachlorodibenzodioxin co-treated with the compound] results in increased expression of FNBP1L mRNA (PMID 17942748)
- [Ibuprofen co-treated with hydroxyibuprofen co-treated with Diclofenac co-treated with the compound] results in decreased expression of FOS mRNA (PMID 37844793)
- [Tetrachlorodibenzodioxin co-treated with the compound] results in increased expression of FOS mRNA (PMID 17942748)
- [Tetrachlorodibenzodioxin co-treated with the compound] results in increased expression of FOSL1 mRNA (PMID 17942748)
- [Tetrachlorodibenzodioxin co-treated with the compound] results in increased expression of FOXA3 mRNA (PMID 17942748)
- [Tetrachlorodibenzodioxin co-treated with the compound] results in increased expression of FOXI1 mRNA (PMID 17942748)
- [Tetrachlorodibenzodioxin co-treated with the compound] results in increased expression of FOXN1 mRNA (PMID 17942748)
- [Tetrachlorodibenzodioxin co-treated with the compound] results in decreased expression of FOXO3 mRNA (PMID 17942748)
- [Tetrachlorodibenzodioxin co-treated with the compound] results in increased expression of FOXP3 mRNA (PMID 17942748)
- [Tetrachlorodibenzodioxin co-treated with the compound] results in increased expression of FOXP4 mRNA (PMID 17942748)
- [Tetrachlorodibenzodioxin co-treated with the compound] results in increased expression of FPGS mRNA (PMID 17942748)
- [Tetrachlorodibenzodioxin co-treated with the compound] results in increased expression of FPR1 mRNA (PMID 17942748)
- [Tetrachlorodibenzodioxin co-treated with the compound] results in increased expression of FRG1 mRNA (PMID 17942748)
- [Tetrachlorodibenzodioxin co-treated with the compound] results in increased expression of FRMD4A mRNA (PMID 17942748)
- [Tetrachlorodibenzodioxin co-treated with the compound] results in increased expression of FSCN1 mRNA (PMID 17942748)
- [Tetrachlorodibenzodioxin co-treated with the compound] results in increased expression of FSCN3 mRNA (PMID 17942748)
- [Tetrachlorodibenzodioxin co-treated with the compound] results in increased expression of FSD1 mRNA (PMID 17942748)
- [Tetrachlorodibenzodioxin co-treated with the compound] results in increased expression of FTCD mRNA (PMID 17942748)
- [Tetrachlorodibenzodioxin co-treated with the compound] results in increased expression of FUBP1 mRNA (PMID 17942748)
- [Tetrachlorodibenzodioxin co-treated with the compound] results in increased expression of FUCA1 mRNA (PMID 17942748)
- [Tetrachlorodibenzodioxin co-treated with the compound] results in increased expression of FUNDC2 mRNA (PMID 17942748)
- [Tetrachlorodibenzodioxin co-treated with the compound] results in increased expression of FURIN mRNA (PMID 17942748)
- Digoxin inhibits the reaction [the compound results in decreased expression of FXR mRNA] (PMID 36329302)
- [Tetrachlorodibenzodioxin co-treated with the compound] results in increased expression of FXR1 mRNA (PMID 17942748)
- [Tetrachlorodibenzodioxin co-treated with the compound] results in increased expression of FXYD3 mRNA (PMID 17942748)
- [Tetrachlorodibenzodioxin co-treated with the compound] results in increased expression of FXYD4 mRNA (PMID 17942748)
- [Tetrachlorodibenzodioxin co-treated with the compound] results in increased expression of FXYD5 mRNA (PMID 17942748)
- [Tetrachlorodibenzodioxin co-treated with the compound] results in increased expression of FZR1 mRNA (PMID 17942748)
- [Tetrachlorodibenzodioxin co-treated with the compound] results in increased expression of G0S2 mRNA (PMID 17942748)
- [Tetrachlorodibenzodioxin co-treated with the compound] results in increased expression of G6PC3 mRNA (PMID 17942748)
- [Tetrachlorodibenzodioxin co-treated with the compound] results in increased expression of G6PDX mRNA (PMID 17942748)
- [Tetrachlorodibenzodioxin co-treated with the compound] results in decreased expression of GAB1 mRNA (PMID 17942748)
- [Tetrachlorodibenzodioxin co-treated with the compound] results in increased expression of GABARAPL2 mRNA (PMID 17942748)
- [Tetrachlorodibenzodioxin co-treated with the compound] results in increased expression of GAD2 mRNA (PMID 17942748)
- the compound inhibits the reaction [IL1B protein results in increased expression of GADD45A mRNA] (PMID 12072388)
- the compound inhibits the reaction [IL1B protein results in increased expression of GADD45B mRNA] (PMID 12072388)
- [Tetrachlorodibenzodioxin co-treated with the compound] results in increased expression of GADD45B mRNA (PMID 17942748)
- [Tetrachlorodibenzodioxin co-treated with the compound] results in increased expression of GADD45G mRNA (PMID 17942748)
- [Tetrachlorodibenzodioxin co-treated with the compound] results in increased expression of GALNT12 mRNA (PMID 17942748)
- [Tetrachlorodibenzodioxin co-treated with the compound] results in increased expression of GALNT2 mRNA (PMID 17942748)
- [Tetrachlorodibenzodioxin co-treated with the compound] results in increased expression of GALNT3 mRNA (PMID 17942748)
- [Tetrachlorodibenzodioxin co-treated with the compound] results in increased expression of GALNT6 mRNA (PMID 17942748)
- [Tetrachlorodibenzodioxin co-treated with the compound] results in increased expression of GANAB mRNA (PMID 17942748)
- [Tetrachlorodibenzodioxin co-treated with the compound] results in increased expression of GAP43 mRNA (PMID 17942748)
- [Tetrachlorodibenzodioxin co-treated with the compound] results in increased expression of GARNL3 mRNA (PMID 17942748)
- [Tetrachlorodibenzodioxin co-treated with the compound] results in increased expression of GART mRNA (PMID 17942748)
- [Tetrachlorodibenzodioxin co-treated with the compound] results in increased expression of GAS2 mRNA (PMID 17942748)
- [Tetrachlorodibenzodioxin co-treated with the compound] results in increased expression of GAS5 mRNA (PMID 17942748)
- [Tetrachlorodibenzodioxin co-treated with the compound] results in increased expression of GAS6 mRNA (PMID 17942748)
- [Tetrachlorodibenzodioxin co-treated with the compound] results in increased expression of GATA4 mRNA (PMID 17942748)
- the compound inhibits the reaction [IL1B protein results in increased expression of GBP2 mRNA] (PMID 12072388)
- [Tetrachlorodibenzodioxin co-treated with the compound] results in increased expression of GC mRNA (PMID 17942748)
- [Tetrachlorodibenzodioxin co-treated with the compound] results in increased expression of GCK mRNA (PMID 17942748)
- [Tetrachlorodibenzodioxin co-treated with the compound] results in increased expression of GDA mRNA (PMID 17942748)
- [Tetrachlorodibenzodioxin co-treated with the compound] results in increased expression of GDF3 mRNA (PMID 17942748)
- [Ibuprofen co-treated with hydroxyibuprofen co-treated with Diclofenac co-treated with the compound] results in decreased expression of GDF9 mRNA (PMID 37844793)
- [Tetrachlorodibenzodioxin co-treated with the compound] results in increased expression of GDF9 mRNA (PMID 17942748)
- [Tetrachlorodibenzodioxin co-treated with the compound] results in increased expression of GEMIN2 mRNA (PMID 17942748)
- [Tetrachlorodibenzodioxin co-treated with the compound] results in increased expression of GEMIN7 mRNA (PMID 17942748)
- [Tetrachlorodibenzodioxin co-treated with the compound] results in increased expression of GET3 mRNA (PMID 17942748)
- [Tetrachlorodibenzodioxin co-treated with the compound] results in decreased expression of GFAP mRNA (PMID 17942748)
- [Tetrachlorodibenzodioxin co-treated with the compound] results in increased expression of GFAP mRNA (PMID 17942748)
- [Tetrachlorodibenzodioxin co-treated with the compound] results in increased expression of GFM1 mRNA (PMID 17942748)
- [Tetrachlorodibenzodioxin co-treated with the compound] results in decreased expression of GGA1 mRNA (PMID 17942748)
- [Tetrachlorodibenzodioxin co-treated with the compound] results in increased expression of GGA3 mRNA (PMID 17942748)
- [Tetrachlorodibenzodioxin co-treated with the compound] results in increased expression of GGNBP2 mRNA (PMID 17942748)
- [Tetrachlorodibenzodioxin co-treated with the compound] results in increased expression of GGT1 mRNA (PMID 17942748)
- [Tetrachlorodibenzodioxin co-treated with the compound] results in increased expression of GGT7 mRNA (PMID 17942748)
- [Tetrachlorodibenzodioxin co-treated with the compound] results in increased expression of GH mRNA (PMID 17942748)
- [Tetrachlorodibenzodioxin co-treated with the compound] results in decreased expression of GHITM mRNA (PMID 17942748)
- [Tetrachlorodibenzodioxin co-treated with the compound] results in increased expression of GHR mRNA (PMID 17942748)
- [Tetrachlorodibenzodioxin co-treated with the compound] results in increased expression of GIGYF2 mRNA (PMID 17942748)
- [Tetrachlorodibenzodioxin co-treated with the compound] results in increased expression of GJA1 mRNA (PMID 17942748)
- [Tetrachlorodibenzodioxin co-treated with the compound] results in increased expression of GJB5 mRNA (PMID 17942748)
- [Tetrachlorodibenzodioxin co-treated with the compound] results in increased expression of GK2 mRNA (PMID 17942748)
- [Tetrachlorodibenzodioxin co-treated with the compound] results in increased expression of GLG1 mRNA (PMID 17942748)
- [Tetrachlorodibenzodioxin co-treated with the compound] results in decreased expression of GLI1 mRNA (PMID 17942748)
- [Tetrachlorodibenzodioxin co-treated with the compound] results in decreased expression of GLRX mRNA (PMID 17942748)
- [Tetrachlorodibenzodioxin co-treated with the compound] results in increased expression of GLUD1 mRNA (PMID 17942748)
- [Tetrachlorodibenzodioxin co-treated with the compound] results in decreased expression of GLUL mRNA (PMID 17942748)
- [Tetrachlorodibenzodioxin co-treated with the compound] results in increased expression of GLYAT mRNA (PMID 17942748)
- [Tetrachlorodibenzodioxin co-treated with the compound] results in increased expression of GLYCAM1 mRNA (PMID 17942748)
- [Tetrachlorodibenzodioxin co-treated with the compound] results in decreased expression of GMIP mRNA (PMID 17942748)
- [Tetrachlorodibenzodioxin co-treated with the compound] results in increased expression of GMPR mRNA (PMID 17942748)
- [Tetrachlorodibenzodioxin co-treated with the compound] results in increased expression of GNA13 mRNA (PMID 17942748)
- [Tetrachlorodibenzodioxin co-treated with the compound] results in increased expression of GNG11 mRNA (PMID 17942748)
- [Tetrachlorodibenzodioxin co-treated with the compound] results in increased expression of GNG3 mRNA (PMID 17942748)
- [Tetrachlorodibenzodioxin co-treated with the compound] results in increased expression of GNMT mRNA (PMID 17942748)
- [Tetrachlorodibenzodioxin co-treated with the compound] results in increased expression of GNPDA2 mRNA (PMID 17942748)
- [Tetrachlorodibenzodioxin co-treated with the compound] results in increased expression of GNRHR mRNA (PMID 17942748)
- [Tetrachlorodibenzodioxin co-treated with the compound] results in increased expression of GOLGA2 mRNA (PMID 17942748)
- [Tetrachlorodibenzodioxin co-treated with the compound] results in increased expression of GOLGA4 mRNA (PMID 17942748)
- [Tetrachlorodibenzodioxin co-treated with the compound] results in increased expression of GOLPH3 mRNA (PMID 17942748)
- [Tetrachlorodibenzodioxin co-treated with the compound] results in increased expression of GORASP2 mRNA (PMID 17942748)
- [Tetrachlorodibenzodioxin co-treated with the compound] results in increased expression of GOSR1 mRNA (PMID 17942748)
- [Tetrachlorodibenzodioxin co-treated with the compound] results in increased expression of GOSR2 mRNA (PMID 17942748)
- 18alpha-glycyrrhetinic acid inhibits the reaction [the compound results in increased expression of GOT1 protein] (PMID 38244730)
- Digoxin inhibits the reaction [the compound results in increased secretion of GOT1 protein] (PMID 36329302)
- [the compound co-treated with IL17A protein] results in increased secretion of GOT1 protein (PMID 36329302)
- [Tetrachlorodibenzodioxin co-treated with the compound] results in increased expression of GOT1 mRNA (PMID 17942748)
- [Tetrachlorodibenzodioxin co-treated with the compound] results in decreased expression of GOT2 mRNA (PMID 17942748)
- [Tetrachlorodibenzodioxin co-treated with the compound] results in increased expression of GP9 mRNA (PMID 17942748)
- [Tetrachlorodibenzodioxin co-treated with the compound] results in increased expression of GPAA1 mRNA (PMID 17942748)
- [lard co-treated with Cholesterol co-treated with Sucrose co-treated with the compound] results in increased expression of GPAM mRNA (PMID 24440342)
- [Tetrachlorodibenzodioxin co-treated with the compound] results in increased expression of GPAM mRNA (PMID 17942748)
- [Tetrachlorodibenzodioxin co-treated with the compound] results in increased expression of GPATCH3 mRNA (PMID 17942748)
- [Tetrachlorodibenzodioxin co-treated with the compound] results in increased expression of GPATCH4 mRNA (PMID 17942748)
- [Tetrachlorodibenzodioxin co-treated with the compound] results in increased expression of GPC1 mRNA (PMID 17942748)
- [Tetrachlorodibenzodioxin co-treated with the compound] results in decreased expression of GPLD1 mRNA (PMID 17942748)
- [Tetrachlorodibenzodioxin co-treated with the compound] results in increased expression of GPN1 mRNA (PMID 17942748)
- [Tetrachlorodibenzodioxin co-treated with the compound] results in increased expression of GPR108 mRNA (PMID 17942748)
- [Tetrachlorodibenzodioxin co-treated with the compound] results in increased expression of GPR137B mRNA (PMID 17942748)
- [Tetrachlorodibenzodioxin co-treated with the compound] results in increased expression of GPR35 mRNA (PMID 17942748)
- [Tetrachlorodibenzodioxin co-treated with the compound] results in increased expression of GPRASP1 mRNA (PMID 17942748)
- [Tetrachlorodibenzodioxin co-treated with the compound] results in increased expression of GPS1 mRNA (PMID 17942748)
- [Tetrachlorodibenzodioxin co-treated with the compound] results in increased expression of GPS2 mRNA (PMID 17942748)
- [Tetrachlorodibenzodioxin co-treated with the compound] results in increased expression of GPSM1 mRNA (PMID 17942748)
- 18alpha-glycyrrhetinic acid inhibits the reaction [the compound results in increased expression of GPT protein] (PMID 38244730)
- Digoxin inhibits the reaction [the compound results in increased secretion of GPT protein] (PMID 36329302)
- [the compound co-treated with IL17A protein] results in increased secretion of GPT protein (PMID 36329302)
- [Tetrachlorodibenzodioxin co-treated with the compound] results in increased expression of GPT mRNA (PMID 17942748)
- Ursodeoxycholic Acid inhibits the reaction [the compound results in increased expression of GPT protein] (PMID 38244730)
- [Tetrachlorodibenzodioxin co-treated with the compound] results in increased expression of GPX1 mRNA (PMID 17942748)
- [Tetrachlorodibenzodioxin co-treated with the compound] results in increased expression of GPX2 mRNA (PMID 17942748)
- [Tetrachlorodibenzodioxin co-treated with the compound] results in increased expression of GPX5 mRNA (PMID 17942748)
- [Tetrachlorodibenzodioxin co-treated with the compound] results in increased expression of GPX7 mRNA (PMID 17942748)
- [Tetrachlorodibenzodioxin co-treated with the compound] results in increased expression of GRAP mRNA (PMID 17942748)
- [Tetrachlorodibenzodioxin co-treated with the compound] results in increased expression of GRB2 mRNA (PMID 17942748)
- [Tetrachlorodibenzodioxin co-treated with the compound] results in increased expression of GRB7 mRNA (PMID 17942748)
- [Ibuprofen co-treated with hydroxyibuprofen co-treated with Diclofenac co-treated with the compound] results in increased expression of GRID2 mRNA (PMID 37844793)
- [Tetrachlorodibenzodioxin co-treated with the compound] results in increased expression of GRIN2B mRNA (PMID 17942748)
- [Tetrachlorodibenzodioxin co-treated with the compound] results in increased expression of GRIN2C mRNA (PMID 17942748)
- [Tetrachlorodibenzodioxin co-treated with the compound] results in increased expression of GRINA mRNA (PMID 17942748)
- [Tetrachlorodibenzodioxin co-treated with the compound] results in increased expression of GRK4 mRNA (PMID 17942748)
- [Tetrachlorodibenzodioxin co-treated with the compound] results in decreased expression of GRN mRNA (PMID 17942748)
- [Tetrachlorodibenzodioxin co-treated with the compound] results in increased expression of GRPEL1 mRNA (PMID 17942748)
- [Tetrachlorodibenzodioxin co-treated with the compound] results in increased expression of GRTP1 mRNA (PMID 17942748)
- [Tetrachlorodibenzodioxin co-treated with the compound] results in increased expression of GRWD1 mRNA (PMID 17942748)
- [Tetrachlorodibenzodioxin co-treated with the compound] results in increased expression of GSC mRNA (PMID 17942748)
- [Tetrachlorodibenzodioxin co-treated with the compound] results in increased expression of GSDME mRNA (PMID 17942748)
- [Tetrachlorodibenzodioxin co-treated with the compound] results in increased expression of GSG1 mRNA (PMID 17942748)
- [Tetrachlorodibenzodioxin co-treated with the compound] results in increased expression of GSPT1 mRNA (PMID 17942748)
- [Tetrachlorodibenzodioxin co-treated with the compound] results in increased expression of GSR mRNA (PMID 17942748)
- [Tetrachlorodibenzodioxin co-treated with the compound] results in increased expression of GSS mRNA (PMID 17942748)
- [Tetrachlorodibenzodioxin co-treated with the compound] results in increased expression of GSTA2 mRNA (PMID 17942748)
- [Tetrachlorodibenzodioxin co-treated with the compound] results in decreased expression of GSTM3 mRNA (PMID 17942748)
- [Tetrachlorodibenzodioxin co-treated with the compound] results in increased expression of GSTM5 mRNA (PMID 17942748)
- [Tetrachlorodibenzodioxin co-treated with the compound] results in increased expression of GSTT2 mRNA (PMID 17942748)
- [Tetrachlorodibenzodioxin co-treated with the compound] results in increased expression of GSTZ1 mRNA (PMID 17942748)
- [Tetrachlorodibenzodioxin co-treated with the compound] results in increased expression of GTF2A1 mRNA (PMID 17942748)
- [Tetrachlorodibenzodioxin co-treated with the compound] results in increased expression of GTF2B mRNA (PMID 17942748)
- [Tetrachlorodibenzodioxin co-treated with the compound] results in increased expression of GTF2F1 mRNA (PMID 17942748)
- [Tetrachlorodibenzodioxin co-treated with the compound] results in increased expression of GTF2F2 mRNA (PMID 17942748)
- [Tetrachlorodibenzodioxin co-treated with the compound] results in increased expression of GTF2H1 mRNA (PMID 17942748)
- [Tetrachlorodibenzodioxin co-treated with the compound] results in increased expression of GTF2I mRNA (PMID 17942748)
- [Tetrachlorodibenzodioxin co-treated with the compound] results in increased expression of GTF2IRD1 mRNA (PMID 17942748)
- [Tetrachlorodibenzodioxin co-treated with the compound] results in increased expression of GTPBP1 mRNA (PMID 17942748)
- [Tetrachlorodibenzodioxin co-treated with the compound] results in increased expression of GTPBP2 mRNA (PMID 17942748)
- [Tetrachlorodibenzodioxin co-treated with the compound] results in increased expression of GTPBP6 mRNA (PMID 17942748)
- [Tetrachlorodibenzodioxin co-treated with the compound] results in increased expression of GTSE1 mRNA (PMID 17942748)
- [Tetrachlorodibenzodioxin co-treated with the compound] results in increased expression of GUK1 mRNA (PMID 17942748)
- [Tetrachlorodibenzodioxin co-treated with the compound] results in increased expression of GYPA mRNA (PMID 17942748)
- [Tetrachlorodibenzodioxin co-treated with the compound] results in increased expression of GZMC mRNA (PMID 17942748)
- [Tetrachlorodibenzodioxin co-treated with the compound] results in increased expression of H1F0 mRNA (PMID 17942748)
- [Tetrachlorodibenzodioxin co-treated with the compound] results in decreased expression of H1F2 mRNA (PMID 17942748)
- [Tetrachlorodibenzodioxin co-treated with the compound] results in increased expression of H2AC18 mRNA (PMID 17942748)
- [Tetrachlorodibenzodioxin co-treated with the compound] results in increased expression of H2AC23 mRNA (PMID 17942748)
- [Tetrachlorodibenzodioxin co-treated with the compound] results in increased expression of H2AZ1 mRNA (PMID 17942748)
- [Tetrachlorodibenzodioxin co-treated with the compound] results in decreased expression of H2AZ2 mRNA (PMID 17942748)
- [Tetrachlorodibenzodioxin co-treated with the compound] results in decreased expression of H2-DMB1 mRNA (PMID 17942748)
- the compound inhibits the reaction [IL1B protein results in increased expression of H2-L mRNA] (PMID 12072388)
- [Tetrachlorodibenzodioxin co-treated with the compound] results in increased expression of H2-T22 mRNA (PMID 17942748)
- [Tetrachlorodibenzodioxin co-treated with the compound] results in increased expression of H3C14 mRNA (PMID 17942748)

Compound: Ethinyl Estradiol (MeSH D004997)
